Irf1 (interferon regulatory factor 1)
Mus musculus, PhosphoSitePlus regulatory sites

Protein type: Transcription factor; Tumor suppressor
UniProt: P15314

Modified sites with a known effect (2):
- T181 phosphorylation: LDMERDItPALSPCV | function: protein degradation; molecular association, regulation; ubiquitination | process: cell growth, inhibited; transcription, induced | protein binding: FBXW7 (induced) | note: de-stabilization of chromatin-associated IRF1; induced expression of TRAIL, OAS3, PSMA6, and TBC1D32;  RNA-Pol-II elongation;  anti-proliferative activity in cancer cells | PMID 30854564
- S185 phosphorylation: RDITPALsPCVVSSS | function: protein degradation; molecular association, regulation; ubiquitination | process: cell growth, inhibited; transcription, induced | protein binding: FBXW7 (induced) | note: de-stabilization of chromatin-associated IRF1; induced expression of TRAIL, OAS3, PSMA6, and TBC1D32;  RNA-Pol-II elongation;  anti-proliferative activity in cancer cells | PMID 30854564
